Pathway figure: Kinases implicated in AD
Paper: Targeting of kinases to treat neurodegenerative diseases. Tara Shomali, et al. Pharmacol Rev. 2026 May;78(3). PMC13197926, F2
Candidate Homo sapiens genes, from OCR of the figure and alias matching: CABLES1, TAB1, ZAP70, LAT, APP, BACE1, CDK5, PSEN1

Caption: Schematic of kinases implicated in AD. Schematic overview of major kinase signaling pathways implicated in AD. For clarity, only the principal kinases, substrates, and signaling axes are shown. Blue arrows indicate direct phosphorylation events mediated by the indicated kinases, whereas black arrows denote regulation through indirect or nonphosphorylation mechanisms. Pathways converge on key AD-related substrates, including tau and APP, highlighting points of signaling crosstalk and pathway integration
